Simplified models of ribonucleotide excision repair in Eukarya (A), Archaea (B), and Bacteria (C)
Defining the RNaseH2 enzyme-initiated ribonucleotide excision repair pathway in Archaea. Margaret R. Heider, et al. J Biol Chem. 2017 May 26;292(21):8835-8845. PMC5448109, F6

Simplified models of ribonucleotide excision repair in Eukarya (A), Archaea (B), and Bacteria (C). A, rNMPs are incorporated into eukaryotic genomic DNA by any of the replicative polymerases (Polϵ, Polδ, or Polα) with the incorporation frequencies shown (, , ). The RER pathway begins with incision by the heterotrimeric RNaseH2 followed by strand displacement synthesis by either of the replicative polymerases Polϵ or Polδ, flap cleavage by Fen1 or Exo1, and sealing by DNA ligase I. B, archaeal genomic DNA acquires rNMPs primarily through incorporation by the leading and lagging strand polymerase PolD at a rate of 1 rN in 1,500 nucleotides synthesized. Monomeric RNaseH2 nicks DNA at rNMP sites. Following cleavage, strand displacement synthesis by PolB creates a flap that is cleaved by Fen1 and DNA ligase seals the resulting nick. C, in bacteria, the replicative polymerase PolIII incorporates rNMPs in genomic DNA and monomeric RNaseHII nicks at these sites. PolI then fulfills two functions in RER by performing both strand displacement synthesis and flap cleavage. DNA ligase then seals the nick.

Possible Homo sapiens genes, matched automatically to the figure's text: PCNA, POLL, POLI, POLB, FEN1, EXO1
Possible Mus musculus genes, matched automatically to the figure's text: nt, Rn, Pcna, Poll, Pol1, Poli, Polb, Fen1, Exo1
